Defective Intrinsic Pathway for Apoptosis

Organism: Homo sapiens
Source: Reactome R-HSA-9734009

Parent pathway: Diseases of programmed cell death
Sub-pathways:
- Defective Intrinsic Pathway for Apoptosis Due to p14ARF Loss of Function
- Loss of Function of TP53 in Cancer
- Neurodegenerative Diseases

Defects in the regulation of the intrinsic pathway for apoptosis are involved in diseases associated with increased cell loss, such as neurodegenerative diseases, as well as in diseases associated with impaired elimination of harmful cells, such as cancer and autoimmunity. For review, please refer to Reed 2001, Lavrik et al. 2009, and Tuzlak et al. 2016.
So far, Reactome has annotated apoptosis defects associated with the loss of function of the CDKN2A gene product p14ARF in cancer, loss of function of TP53 in cancer, and CDK5 dysregulation in neurodegenerative diseases.
References, PMID: 27798841, 11425640, 19756299

Members (sub-pathways included) (25): APP, BCL2L11, C1QBP, CAPN1, CAPN2, CAPNS1, CAPNS2, CAST, CDC25A, CDC25B, CDC25C, CDK5, CDK5R1, CDKN2A, FASLG, FOXO3, GOLGA2, JUN, LMNA, LMNB1, PRDX1, PRDX2, SOD2, TP53, YWHAE